Organism: Homo sapiens
Category: Metabolite Pathway / Physiological

Summary
Angiotensin is a peptide hormone that is part of the renin-angiotensin system responsible for regulating fluid homeostasis and blood pressure.   It is involved in various means to increase the body's blood pressure, hence why it is a target for many pharmceutical drugs that treat hypertension and cardiac conditions.  Angiotensin II, the primary agent to inducing an increased blood pressure, is formed in the general circulation when it is cleaved from a string of precursor molecules.  Angiotensinogen is converted into angiotensin I with the action of renin, an enzyme secreted from the kidneys.  From there, angiotensin I is converted to the central agent, angiotensin II, with the aid of angiotensin-converting enzyme (ACE) so that it is available in the circulation to act on numerous areas in the body when an increase in blood pressure is needed. Angiotensin II can act directly on receptors on the smooth muscle cells of the tunica media layer in the blood vessel to induce vasoconstriction and a subsequent increase in blood pressure.  However, it can also influence the blood pressure by aiding in an increase of the circulating blood volume.  Angiotensin II can cause vasopressin to be released, which is a hormone involved in regulating water reabsorption.  Vasopressin is created in the supraoptic nuclei and they travel down the neurosecretory neuron axon to be stored in the neuronal terminals within the posterior pituitary.  Angiotensin II in the cerebral circulation triggers the release of vasopressin from the posterior pituitary gland.  From there, vasopressin enters into the systemic blood circulation where it eventually binds to receptors on epithelial cells in the collecting ducts of the nephron.   The binding of vasopressin causes vesicles of epithelial cells to fuse with the plasma membrane.  These vesicles contain aquaporin II, which are proteins that act as water channels once they have bound to the plasma membrane.  As a result, the permeability of the collecting duct changes to allow for water reabsorption back into the blood circulation.  Angiotensin II also has an effect on the hypothalmus, where it helps trigger a thirst sensation.  Correspondingly, there will be an increase in oral water uptake into the body, which would then also increase the circulating blood volume.  Another way that angiotensin II helps increase the blood volume is by acting on the adrenal cortex to stimulate aldosterone release, which is responsible for increasing sodium reuptake in the distal convoluted tubules and the collecting duct.  It is formed when angiotensin II binds to receptors on the zona glomerulosa cells in the adrenal cortex, which triggers a signaling cascade that eventually activates the steroidogenic acute regulatory (StAR) protein to allow for cholesterol uptake into the mitochondria.  Cholesterol then undergoes a series of reactions during steroidogenesis, which is a process that ultimately leads to the synthesis of aldosterone from cholesterol. Aldosterone then goes to act on the distal convoluted tubule and the collecting duct to make them more permeable to sodium to allow for its reuptake.  Water subsequently follows sodium back into the system, which would therefore increase the circulating blood volume.  In addition, potassium and hydrogen are also being excreted into the urine simultaneously to maintain the electrolyte balance.

Proteins
Angiotensinogen (AGT, P01019); Angiotensin-converting enzyme (ACE, P12821); Renin (REN, P00797)

Metabolites
Angiotensin I; Angiotensin II

Reactions
1. Transport: Angiotensin-converting enzyme (ACE) => Angiotensin-converting enzyme (ACE)
2. Transport: Angiotensinogen (AGT) => Angiotensinogen (AGT)
3. Angiotensinogen (AGT) => Unknown + Angiotensin I; enzyme: Renin (REN); EC 3.4.23.15
4. Angiotensin I => Angiotensin II; enzyme: Angiotensin-converting enzyme (ACE)
5. Transport: Renin (REN) => Renin (REN)

References
PMID 29190205, PMID 23886814, PMID 24459521, PMID 19427492, PMID 6324167, PMID 3530608, PMID 6391881, PMID 6089875, PMID 2924688, PMID 1692023, PMID 1649623, PMID 10769174

Pathway: Angiotensin Metabolism (SMP0000587, PW000563)